Organism: Metallosphaera sedula DSM 5348
Source: RegPrecise 3
Regulator type: Transcription factor
Size: 11 genes in 6 operons
Method: comparative genomics reconstruction; positions are relative to the first gene's start codon

Regulated operons:
Operon btuF-btuC-btuD
  Site: TATGGATAGCCTATCCATC at -1 (score 6.5)
  btuF (Msed_0807): Vitamin B12 ABC transporter, B12-binding component BtuF
  btuC (Msed_0806): Vitamin B12 ABC transporter, permease component BtuC
  btuD (Msed_0805): Vitamin B12 ABC transporter, ATPase component BtuD
Operon Msed_2090-cbiG-cbiH
  Site: CCTGGTTAGCCTATCCATA at -119 (score 5.8)
  Msed_2090: Signal peptidase, type IV - prepilin/preflagellin
  cbiG (Msed_2091): Cobalamin biosynthesis protein CbiG
  cbiH (Msed_2092): Cobalt-precorrin-3b C17-methyltransferase
Operon bluB
  Site: CCTGGATACTCTATCCATA at -18 (score 5.7)
  bluB (Msed_1226): Cob(II)yrinic acid a,c-diamide reductase
Operon hoxN
  Site: TATGGATAGCCTATCCAAC at -23 (score 6.4)
  hoxN (Msed_1305): HoxN/HupN/NixA family cobalt transporter
Operon potE
  Site: TATGGCTAGCCTATCCAAA at -1 (score 6.2)
  potE (Msed_0588): Amino acid permease related protein
Operon cobN-chlID
  Site: TATGGATAGGCTAACCAGG at -20 (score 5.8)
  cobN (Msed_2089): CobN component of cobalt chelatase involved in B12 biosynthesis
  chlID (Msed_2088): ChlI component of cobalt chelatase involved in B12 biosynthesis / ChlD component of cobalt chelatase involved in B12 biosynthesis

Regulon: CblR regulon
Biological process: Cobalamin biosynthesis
Regulog: CblR - Sulfolobales
